Curated chemical-gene interactions, Comparative Toxicogenomics Database
Organism: organism not stated

The compound results in decreased activity of protein:
- DAO (PMID 17609678)

Interactions in context:
- the compound affects the reaction [Bilirubin binds to ALB protein] (PMID 5561865)

Compound: Sodium Benzoate (MeSH D020160)
